NXF1: innate immunity interactions
Curated in InnateDB. Organism: Homo sapiens.

EED physically associates with NXF1 (physical association). anti bait coimmunoprecipitation, epithelial cell, prostate gland, PMID 24457600
SUZ12 physically associates with NXF1 (physical association). anti bait coimmunoprecipitation, epithelial cell, prostate gland, PMID 24457600